Postherpetic neuralgia
KEGG disease H01624
Category: Viral infectious disease

Herpes zoster (HZ) presents as a rash of 2-3 weeks duration in immunocompetent patients that is accompanied by moderate or severe pain. In some patients, pain does not resolve when the rash heals but continues for weeks and, sometimes, for months or years; this phenomenon is known as postherpetic neuralgia (PHN). PHN is the most troublesome side effect associated with HZ.

[Pathogens]
* Human herpesvirus 3

[Drugs]
* Gabapentin
* Gabapentin enacarbil
* Pregabalin

[Classification]
* Human diseases in ICD-11 classification > 01 Certain infectious or parasitic diseases > Viral infections characterised by skin or mucous membrane lesions > Varicella zoster virus infections > 1E91  Zoster
* Genome-based classification of infectious diseases > Viral infections > Infections caused by dsDNA viruses

[Comment]
* See also H00366 Herpes zoster.

[Cross-references]
* ICD-11: 1E91.5
* ICD-10: B02.2 G53.0
* MeSH: D051474

[References]
* Jeon YH. Herpes Zoster and Postherpetic Neuralgia: Practical Consideration for Prevention and Treatment. Korean J Pain 28:177-84 (2015) doi:10.3344/kjp.2015.28.3.177
* Dworkin RH and Schmader KE. Treatment and prevention of postherpetic neuralgia. Clin Infect Dis 36:877-82 (2003) doi:10.1086/368196
